MNXR159850: Long O-antigen consisting of 25 repeat units group O:17 to lipopolysaccharide ligase

Reaction: Periplasmic lipopolysaccharide group O:17 with a long O antigen polysaccharide + undecaprenyl diphosphate = Periplasmic O antigen group O:17 polysaccharide with a long chain length (25 repeat units) + Core oligosaccharide lipid A
Not balanced or not checked.
Compounds:
- Periplasmic lipopolysaccharide group O:17 with a long O antigen polysaccharide (MNXM1092090; biggM:LPS17__L)
- undecaprenyl diphosphate (MNXM1364680; chebi:53042), C55H92O7P2, charge 0, SMILES CC(C)=CCCC(C)=CCCC(C)=CCCC(C)=CCCC(C)=CCCC(C)=CCCC(C)=CCCC(C)=CCCC(C)=CCCC(C)=CCCC(C)=CCOP(=O)(O)OP(=O)(O)O
- Periplasmic O antigen group O:17 polysaccharide with a long chain length (25 repeat units) (MNXM1092298; biggM:OA17__L)
- Core oligosaccharide lipid A (MNXM47647; biggM:colipa), C176H307N2O100P4, charge -7, SMILES CCCCCCCCCCCCCC(=O)OC(CCCCCCCCCCC)CC(=O)OC1C(NC(=O)CC(CCCCCCCCCCC)OC(=O)CCCCCCCCCCC)C(OCC2OC(OP(=O)([O-])O)C(NC(=O)CC(O)CCCCCCCCCCC)C(OC(=O)CC(O)CCCCCCCCCCC)C2O)OC(COC2(C(=O)[O-])CC(OC3(C(=O)[O-])CC(OC4(C(=O)[O-])CC(O)C(O)C(C(O)CO)O4)C(OC4OC(C)C(O)C(O)C4O)C(C(O)CO)O3)C(OC3OC(C(O)CO)C(OP(=O)([O-])O)C(OC4OC(C(O)COC5OC(C(O)CO)C(O)C(O)C5O)C(OP(=O)([O-])O)C(OC5OC(COC6OC(CO)C(O)C(O)C6O)C(O)C(OC6OC(CO)C(O)C(O)C6OC6OC(COC7OC(C(O)CO)C(O)C(O)C7O)C(O)C(O)C6O)C5O)C4O)C3O)C(C(O)CO)O2)C1OP(=O)([O-])O

The same reaction in each source database:
- BiGG OA17LL (Long O-antigen consisting of 25 repeat units group O:17 to lipopolysaccharide ligase): H+ + Undecaprenyl diphosphate + Periplasmic lipopolysaccharide group O:17 with a long O antigen polysaccharide = Core oligosaccharide lipid A + Periplasmic O antigen group O:17 polysaccharide with a long chain length (25 repeat units)
